Pathway: phospholipid metabolism
Organism: Aromatoleum aromaticum (strain DSM 19018 / LMG 30748 / EbN1) (Azoarcus sp. (strain EbN1))

Class: Lipid metabolism

Member: Phosphate acyltransferase, gene plsX (AZOSEA31020), UniProt Q5P0D7, EC 2.3.1.274
  a fatty acyl-[ACP] + phosphate = an acyl phosphate + holo-[ACP] [RHEA:42292]
  Location: Cytoplasm
  Evidence for the pathway: by sequence model
Member: Glycerol-3-phosphate acyltransferase, gene plsY (AZOSEA24790), UniProt Q5P260, EC 2.3.1.275
  an acyl phosphate + sn-glycerol 3-phosphate = a 1-acyl-sn-glycero-3-phosphate + phosphate [RHEA:34075]
  Location: Cell inner membrane; Multi-pass membrane protein
  Evidence for the pathway: by sequence model
